EC 1.3.8.12: (2S)-methylsuccinyl-CoA dehydrogenase (BRENDA)
Reaction: (2S)-methylsuccinyl-CoA + electron-transfer flavoprotein = 2-methylfumaryl-CoA + reduced electron-transfer flavoprotein
Class: Oxidoreductases > Acting on the CH-CH group of donors > With a flavin as acceptor
Synonyms: MCD
BRENDA pathways: ethylmalonyl-CoA pathway
KEGG pathways: Glyoxylate and dicarboxylate metabolism; Microbial metabolism in diverse environments
MetaCyc pathways: ethylmalonyl-CoA pathway

Erb, T.J.; Fuchs, G.; Alber, B.E. (2S)-Methylsuccinyl-CoA dehydrogenase closes the ethylmalonyl-CoA pathway for acetyl-CoA assimilation (2009), Mol. Microbiol., 73, 992-1008.
Organisms: Cereibacter sphaeroides
Protein: mcd (D3JV03)
Natural substrates and products: (2S)-methylsuccinyl-CoA + electron-transfer flavoprotein -> 2-methylfumaryl-CoA + reduced electron-transfer flavoprotein (the enzyme is involved ion the ethylmalonyl-CoA pathway for acetyl-CoA assimilation)
Substrates and products: (2S)-methylsuccinyl-CoA + electron-transfer flavoprotein -> 2-methylfumaryl-CoA + reduced electron-transfer flavoprotein (the enzyme is highly specific for (S)-methylsuccinyl-CoA. No activity with butyryl-CoA, isobutyryl-CoA or a diastereomeric mixture of (R)-methylsuccinyl-CoA)
Cofactors: FAD (the enzyme contains 0.7 mol of noncovalently bound FAD molecule per subunit)
Function: metabolism (the enzyme is involved in the ethylmalonyl-CoA pathway, an acetyl-CoA assimilation strategy)
Source tissue: culture condition:acetate-grown cell
Subunits: homodimer (2 * 62300, N-terminal histidine-tagged fusion protein, SDS-PAGE)
Molecular weight: 62300 Da (2 * 62300, N-terminal histidine-tagged fusion protein, SDS-PAGE); 100000 Da (gel filtration)
pH optimum: 7.8 (assay at)
Temperature optimum: 30 °C (assay at)
Cloning: expression in Escherichia coli as a N-terminal histidine-tagged fusion protein
Names used: MCD

Schwander, T.; McLean, R.; Zarzycki, J.; Erb, T. Structural basis for substrate specificity of methylsuccinyl-CoA dehydrogenase, an unusual member of the acyl-CoA dehydrogenase family (2018), J. Biol. Chem., 293, 1702-1712 .
Organisms: Paracoccus denitrificans, Paracoccus denitrificans Pd1222
Protein: Pden_2840 (A1B5Y0) [Paracoccus denitrificans, Paracoccus denitrificans Pd1222]
Natural substrates and products: (2S)-methylsuccinyl-CoA + electron-transfer flavoprotein -> 2-methylfumaryl-CoA + reduced electron-transfer flavoprotein [Paracoccus denitrificans, Paracoccus denitrificans Pd1222]
Substrates and products: (2S)-methylsuccinyl-CoA + ferrocenium hexafluorophosphate -> mesaconyl-CoA + ferricenium hexafluorophosphate (the enzyme is highly specific for (2S)-methylsuccinyl-CoA) [Paracoccus denitrificans, Paracoccus denitrificans Pd1222]; substrate specificity of methylsuccinyl-CoA dehydrogenase, structure-function analysis, overview. The enzyme catalyzes the oxidation of (2S)-methylsuccinyl-CoA to alpha,beta-unsaturated mesaconyl-CoA and shows only about 0.5% activity with succinyl-CoA. MCD catalyzes the unprecedented oxidation of an alpha-methyl branched dicarboxylic acid CoA thioester. Substrate specificity is achieved by a cluster of three arginines that accommodates the terminal carboxyl group and a dedicated cavity that facilitates binding of the C2 methyl branch. The alpha,beta-desaturation of the CoA thioester is initiated by a proton abstraction from the alpha-carbon by a conserved catalytically active glutamate and a hydride transfer from the beta-carbon to the N5 of the FAD cofactor. The reduced cofactor is reoxidized by two sequential one-electron transfers to electron transfer flavoproteins (ETFs), which in turn deliver the electrons to the membrane-bound electron transport chain for energy conservation [Paracoccus denitrificans, Paracoccus denitrificans Pd1222]; the enzyme has no detectable activity toward (2R)-methylsuccinyl-CoA, butyryl-CoA, and isobutyryl-CoA [Paracoccus denitrificans, Paracoccus denitrificans Pd1222]; succinyl-CoA + electron-transfer flavoprotein -> fumaryl-CoA + reduced electron-transfer flavoprotein (low activity) [Paracoccus denitrificans, Paracoccus denitrificans Pd1222]; succinyl-CoA + ferrocenium hexafluorophosphate -> fumaryl-CoA + ferricenium hexafluorophosphate (the enzyme shows about 0.5% activity with succinyl-CoA) [Paracoccus denitrificans]
Cofactors: electron transferring flavoprotein (ETF) [Paracoccus denitrificans]; FAD (dependent on) [Paracoccus denitrificans]; FAD (FAD cofactor is bound in both active sites of the homodimer) [Paracoccus denitrificans]
KM: Michaelis-Menten kinetics [Paracoccus denitrificans]; 0.057 mM for succinyl-CoA (recombinant mutant A282V, pH 7.5, 30°C) [Paracoccus denitrificans]; 0.057 mM for succinyl-CoA (mutant enzyme A282V, at pH 7.5 and 30°C) [Paracoccus denitrificans]; 0.064 mM for (2S)-methylsuccinyl-CoA (recombinant mutant A282V, pH 7.5, 30°C) [Paracoccus denitrificans]; 0.064 mM for (2S)-methylsuccinyl-CoA (mutant enzyme A282V, at pH 7.5 and 30°C) [Paracoccus denitrificans]; 0.08 mM for (2S)-methylsuccinyl-CoA (recombinant wild-type enzyme, pH 7.5, 30°C) [Paracoccus denitrificans]; 0.08 mM for (2S)-methylsuccinyl-CoA (wild type enzyme, at pH 7.5 and 30°C) [Paracoccus denitrificans]; 0.141 mM for succinyl-CoA (recombinant wild-type enzyme, pH 7.5, 30°C) [Paracoccus denitrificans]; 0.141 mM for succinyl-CoA (wild type enzyme, at pH 7.5 and 30°C) [Paracoccus denitrificans]; 0.439 mM for (2S)-methylsuccinyl-CoA (recombinant mutant A282F/F284A, pH 7.5, 30°C) [Paracoccus denitrificans]; 0.439 mM for (2S)-methylsuccinyl-CoA (mutant enzyme A282F/F284A, at pH 7.5 and 30°C) [Paracoccus denitrificans]
kcat: 0.3 s-1 for succinyl-CoA (recombinant mutant A282V, pH 7.5, 30°C) [Paracoccus denitrificans]; 0.3 s-1 for succinyl-CoA (mutant enzyme A282V, at pH 7.5 and 30°C) [Paracoccus denitrificans]; 0.32 s-1 for succinyl-CoA (wild type enzyme, at pH 7.5 and 30°C) [Paracoccus denitrificans]; 0.32 s-1 for succinyl-CoA (recombinant wild-type enzyme, pH 7.5, 30°C) [Paracoccus denitrificans]; 0.71 s-1 for (2S)-methylsuccinyl-CoA (recombinant mutant A282F/F284A, pH 7.5, 30°C) [Paracoccus denitrificans]; 0.71 s-1 for (2S)-methylsuccinyl-CoA (mutant enzyme A282F/F284A, at pH 7.5 and 30°C) [Paracoccus denitrificans]; 31.8 s-1 for (2S)-methylsuccinyl-CoA (recombinant mutant A282V, pH 7.5, 30°C) [Paracoccus denitrificans]; 31.8 s-1 for (2S)-methylsuccinyl-CoA (mutant enzyme A282V, at pH 7.5 and 30°C) [Paracoccus denitrificans]; 82.3 s-1 for (2S)-methylsuccinyl-CoA (wild type enzyme, at pH 7.5 and 30°C) [Paracoccus denitrificans]; 82.3 s-1 for (2S)-methylsuccinyl-CoA (recombinant wild-type enzyme, pH 7.5, 30°C) [Paracoccus denitrificans]
kcat/KM: 1.6 mM-1 s-1 for (2S)-methylsuccinyl-CoA (mutant enzyme A282F/F284A, at pH 7.5 and 30°C) [Paracoccus denitrificans]; 1.62 mM-1 s-1 for (2S)-methylsuccinyl-CoA (recombinant mutant A282F/F284A, pH 7.5, 30°C) [Paracoccus denitrificans]; 2.27 mM-1 s-1 for succinyl-CoA (recombinant wild-type enzyme, pH 7.5, 30°C) [Paracoccus denitrificans]; 2.3 mM-1 s-1 for succinyl-CoA (wild type enzyme, at pH 7.5 and 30°C) [Paracoccus denitrificans]; 5.26 mM-1 s-1 for succinyl-CoA (recombinant mutant A282V, pH 7.5, 30°C) [Paracoccus denitrificans]; 5.3 mM-1 s-1 for succinyl-CoA (mutant enzyme A282V, at pH 7.5 and 30°C) [Paracoccus denitrificans]; 496.9 mM-1 s-1 for (2S)-methylsuccinyl-CoA (recombinant mutant A282V, pH 7.5, 30°C) [Paracoccus denitrificans]; 500 mM-1 s-1 for (2S)-methylsuccinyl-CoA (mutant enzyme A282V, at pH 7.5 and 30°C) [Paracoccus denitrificans]; 1000 mM-1 s-1 for (2S)-methylsuccinyl-CoA (wild type enzyme, at pH 7.5 and 30°C) [Paracoccus denitrificans]; 1028.75 mM-1 s-1 for (2S)-methylsuccinyl-CoA (recombinant wild-type enzyme, pH 7.5, 30°C) [Paracoccus denitrificans]
Function: evolution ((2S)-methylsuccinyl-CoA dehydrogenase (MCD) belongs to the family of FAD-dependent acyl-CoA dehydrogenase (ACD). Compared with other ACDs, MCD contains an about 170-residue-long N-terminal extension that structurally mimics a dimer-dimer interface of these enzymes that are canonically organized as tetramers. MCD apparently evolved toward preventing the nonspecific oxidation of succinyl-CoA, which is a close structural homologue of (2S)-methylsuccinyl-CoA and an essential intermediate in central carbon metabolism) [Paracoccus denitrificans]; metabolism ((2S)-methylsuccinyl-CoA dehydrogenase (MCD) is a key enzyme of the ethylmalonyl-CoA pathway for acetate assimilation) [Paracoccus denitrificans]; active site structure, structure-function analysis, overview [Paracoccus denitrificans]; physiological function (MCD prevents the nonspecific oxidation of succinyl-CoA, which is a close structural homologue of (2S)-methylsuccinyl-CoA and an essential intermediate in central carbon metabolism. Structure-function analysis, overview) [Paracoccus denitrificans]
Variants: A282F (inactive) [Paracoccus denitrificans]; A282F (site-directed mutagenesis, inactive mutant) [Paracoccus denitrificans]; A282F/F284A (site-directed mutagenesis, mutant is inactive with succinyl-CoA, but shows residual activity with (S2)-methylsuccinyl-CoA) [Paracoccus denitrificans]; A282F/F284A (the double mutant is still able to convert (2S)-methyl-succinyl-CoA, however with less than 0.2% of the relative catalytic efficiency) [Paracoccus denitrificans]; A282F/F284L (site-directed mutagenesis, inactive mutant) [Paracoccus denitrificans]; A282F/F284L (the double mutant does not show any activity with succinyl-CoA) [Paracoccus denitrificans]; A282F/F284V (site-directed mutagenesis, inactive mutant) [Paracoccus denitrificans]; A282F/F284V (the double mutant does not show any activity with succinyl-CoA) [Paracoccus denitrificans]; A282I (inactive) [Paracoccus denitrificans]; A282I (site-directed mutagenesis, inactive mutant) [Paracoccus denitrificans]; A282L (inactive) [Paracoccus denitrificans]; A282L (site-directed mutagenesis, inactive mutant) [Paracoccus denitrificans]; A282V (site-directed mutagenesis, the mutant shows increased activity with succinyl-CoA compare to wild-type) [Paracoccus denitrificans]; A282V (the catalytic efficiency of the variant with (2S)-methylsuccinyl-CoA is decreased by 50% compared with the wild type which is mostly due to a decreased turnover number. On the other hand, the variant exhibits an increased catalytic efficiency with unbranched succinyl-CoA due to a decrease in Km) [Paracoccus denitrificans]; the substrate specificity of MCD is shifted toward succinyl-CoA through active-site mutagenesis [Paracoccus denitrificans]
Subunits: homodimer (2 * 60000, SDS-PAGE) [Paracoccus denitrificans]; compared with other ACDs, MCD contains an about 170-residue-long N-terminal extension that structurally mimics a dimer-dimer interface of these enzymes that are canonically organized as tetramers [Paracoccus denitrificans]
pH optimum: 7.5 (assay at) [Paracoccus denitrificans]
Temperature optimum: 30 °C (assay at) [Paracoccus denitrificans]
Crystal structure: purified recombinant FAD-bound enzyme, sitting drop vapor diffusion method, mixing of 20 mg/ml protein in 20 mM Tris-HCl, pH 7.9, 200 mM NaCl, 1.5 mM FAD, and 3 mM mesaconyl-CoA in an 1:1 ratio with crystallization solution containing 30% PEG 5000 monomethyl ether mesylate, 100 mM Tris, pH 8.0, and 200 mM LiSO4, 16°C, X-ray diffraction structure determination and analysis at 1.37 A resolution, modeling [Paracoccus denitrificans]; sitting drop vapor diffusion method, using 30% (w/v) PEG 5000 monomethyl ether mesylate, 100 mM Tris, pH 8.0, and 200 mM LiSO4 [Paracoccus denitrificans]
Cloning: expressed in Escherichia coli Rosetta pLys (DE3) cells [Paracoccus denitrificans]; sequence comparisons, recombinant expression of His-tagged wild-tpye and mutant enzymes in Escherichia coli strain Rosetta pLys (DE3) [Paracoccus denitrificans]
Purification: HisTrap column chromatography and Superdex 200 gel filtration [Paracoccus denitrificans]; recombinant His-tagged wild-tpye and mutant enzymes from Escherichia coli strain Rosetta pLys (DE3) by nickel affinity chromatography of cell-free supernatant, desalting gel filtration, tag cleavage by thrombin, gel filtration, and ultrafiltration [Paracoccus denitrificans]
Names used: MCD [Paracoccus denitrificans]; methylsuccinyl-CoA dehydrogenase [Paracoccus denitrificans]; PdMCD [Paracoccus denitrificans]

Burgener, S.; Schwander, T.; Romero, E.; Fraaije, M.W.; Erb, T.J. Molecular basis for converting (2S)-methylsuccinyl-CoA dehydrogenase into an oxidase (2017), Molecules, 23, 68 .
Organisms: Cereibacter sphaeroides
Protein: mcd (D3JV03) (Rhodobacter sphaeroides)
Natural substrates and products: (2S)-methylsuccinyl-CoA + electron-transfer flavoprotein -> 2-methylfumaryl-CoA + reduced electron-transfer flavoprotein
Substrates and products: FAD does not dissociate from the enzyme during catalysis. The reaction product can only be released after FAD is re-oxidized within the active site by a final electron acceptor
Cofactors: electron transferring flavoprotein (ETF, recombinant EtfA and EtfB from Rhodobacter sphaeroides by expression in Escherichia coli strain BL21(DE3)); FAD (required prosthetic group, FAD does not dissociate from the enzyme during catalysis. The reaction product can only be released after FAD is re-oxidized within the active site by a final electron acceptor)
Function: evolution (the members of the flavin adenosine dinucleotide (FAD)-dependent acyl-CoA dehydrogenase and acyl-CoA oxidase families catalyze similar reactions and share common structural features. But both enzyme families feature opposing reaction specificities in respect to dioxygen. Dehydrogenases react with electron transfer flavoproteins as terminal electron acceptors and do not show a considerable reactivity with dioxygen, whereas dioxygen serves as a bona fide substrate for oxidases); malfunction (convertion of (2S)-methylsuccinyl-CoA dehydrogenase (Mcd), a member of the ACAD enzyme family, into a (2S)-methylsuccinyl-CoA oxidase (Mco) through three active site mutations); physiological function (acyl-CoA dehydrogenases (ACADs) are flavoproteins that catalyze the flavin adenosine dinucleotide (FAD)-dependent oxidation of alpha,beta-carbon bonds in acyl-CoA thioesters. ACADs are found in all kingdoms of life and are part of various metabolic pathways, such as amino acid oxidation, choline metabolism and most prominently, the initial step in fatty acid beta-oxidation. ACADs transfer the electrons from the substrate to an electron transfer flavoprotein (ETF), which in turn funnels the electrons into a membrane bound electron transport chain and from there to the final electron acceptor. The reaction of ACADs can be divided into a reductive and an oxidative half-reaction. The reductive half-reaction is initiated by abstraction of the pro-R-alpha-proton of the acyl-CoA thioester by a conserved active site glutamate. The concomitant hydride transfer of the pro-R-beta-hydrogen to the N5 atom of the isoalloxazine ring of the FAD cofactor proceeds via an enolate-like intermediate, which forms a charge-transfer complex (CTC) with the FAD. Although the substrate is rapidly converted into the CTC, no product is formed in the absence of ETF or another suitable electron acceptor The reaction is completed with the electron transfer from the CTC to ETF during the oxidative half-reaction. The oxidative half-reaction consists of two successive inter-protein one-electron transfers between reduced ACAD and two oxidized ETFs. This results in the re-oxidation of the ACAD bound FAD and yields two ETFs in the semiquinone state (ETFsq). In contrast to ACADs, acyl-CoA oxidases (ACXs) do not require an ETF partner and directly use dioxygen as a final electron acceptor)
Variants: E377N (site-directed mutagenesis, the mutant does not show increased oxidase activity although reduced dehydrogenase activity compared to wild-type); M375S (site-directed mutagenesis, the mutant is inactive as oxidase); (2S)-methylsuccinyl-CoA dehydrogenase is engineered towards oxidase activity by rational mutagenesis. The molecular base for dioxygen reactivity in the engineered oxidase shows that the increased oxidase function of the engineered enzyme comes at a decreased dehydrogenase activity, analysis by using stopped-flow UV-spectroscopy and liquid chromatography-mass spectrometry (LC-MS) based assays. Simply increasing accessibility for dioxygen is not a straight-forward approach to increase the oxidase reactivity in ACADs. Of three single mutants W315F, T317G and E377N only the Mcd variant T317G shows significant oxidase activity. Combination of all three mutations results in a variant with considerable oxidase activity. The three residues (Y372, M375, and Y378) as targets are located in the vicinity of the FAD cofactor. M375 and Y372 cover the isoalloxazine moiety of the FAD to shield it from solvent exposure. An increased solvation of the active site is proposed to increase reactivity towards dioxygen in ACADs due to stabilization of the formed superoxide. Mutation of Y372 and M375 to isoleucine and serine, respectively, is performed because these smaller residues are partially conserved in other ACADs, according to a multiple sequence alignment; T317G (site-directed mutagenesis, the mutant shows increased oxidase activity and reduced dehydrogenase activity compared to wild-type. The mutant directly reacts with O2); W315F (site-directed mutagenesis, the mutant does not show increased oxidase activity although reduced dehydrogenase activity compared to wild-type); W315F/T317G/E377N (site-directed mutagenesis, the mutant shows increased oxidase activity and reduced dehydrogenase activity compared to wild-type. The mutant directly reacts with O2); Y372I (site-directed mutagenesis, the mutant is inactive as oxidase); Y378G (site-directed mutagenesis, the mutant is inactive as oxidase)
pH optimum: 7.8 (assay at)
Temperature optimum: 25-30 °C (assay at)
Cloning: recombinant expression of His-tagged wild-type and mutant enzymes in Escherichia coli strain Rosetta (DE3) pLysS
Purification: recombinant His-tagged wild-type and mutant enzymes from Escherichia coli strain Rosetta (DE3) pLysS by nickel affinity chromatography and ultrafiltration
Names used: MCD